# Naltrexone and bupropion
KEGG drug D10751
Also called: Contrave (TN)

[Properties]
- Component: (Naltrexone hydrochloride | Naltrexone | Methylnaltrexone bromide), (Bupropion hydrochloride | Bupropion | Bupropion hydrobromide)

[Efficacy]
- Antiobesity

[Classification]
- Anatomical Therapeutic Chemical (ATC) classification > A ALIMENTARY TRACT AND METABOLISM > A08 ANTIOBESITY PREPARATIONS, EXCL. DIET PRODUCTS > A08A ANTIOBESITY PREPARATIONS, EXCL. DIET PRODUCTS > A08AA Centrally acting antiobesity products > A08AA62 Bupropion and naltrexone
- USP drug classification > Anti-Obesity Agents > Bupropion Hydrochloride/ Naltrexone Hydrochloride
- New drug approvals in Europe [br08329.html] > European public assessment reports (EPAR) authorised medicine

[Comment]
- Treatment of obesity
- ATC code: A08AA62
- Product: D10751<US>

[Cross-references]
- PubChem: 273220347
